Pathway figure: Antiviral innate immune response
Paper: microRNAs in viral acute respiratory infections: immune regulation, biomarkers, therapy, and vaccines. Stephen A. Leon-Icaza, et al. 2019;1(1):1. PMC7149109, F1
Possible Homo sapiens genes, matched automatically to the figure's text: IFNAR2-IL10RB, IL10RB, TK2, JAK1, TYK2, MAVS, MYD88, STAT2, STAT1, TRAF3, TRAF6, TBK1, IRF3, IFIT3, APCS

Caption: The antiviral innate immune response. Left. The NF-κB pathway. Right. The IFN pathway
